elovl4b (ZFIN:ZDB-GENE-030131-7672)
Organism: Danio rerio
Type: Gene Ontology causal activity model

Annotated activities:
- elovl4b acts causally upstream of or within very long-chain fatty acid biosynthetic process [direct assay: PMID 20601113]